MNXR207137: reaction in the MetaNetX namespace

Reaction: NADH (MNXM10) + (6R)-5,10-methylene-5,6,7,8-tetrahydrofolate (MNXM1102150) + 3 H(+) (MNXM1) = 5-methyltetrahydrofolic acid (MNXM1363962) + NAD(+) (MNXM8)
Mass and charge balanced.
Compounds:
- NADH (MNXM10; chebi:57945), C21H27N7O14P2, charge -2, SMILES NC(=O)C1=CN([C@@H]2O[C@H](COP(=O)([O-])OP(=O)([O-])OC[C@H]3O[C@@H](N4C=NC5=C4N=CN=C5N)[C@H](O)[C@@H]3O)[C@@H](O)[C@H]2O)C=CC1
- (6R)-5,10-methylene-5,6,7,8-tetrahydrofolate (MNXM1102150; chebi:15636), C20H21N7O6, charge -2, SMILES NC1=NC2=C(C(=O)N1)N1CN(C3=CC=C(C(=O)N[C@@H](CCC(=O)[O-])C(=O)[O-])C=C3)C[C@H]1CN2
- H(+) (MNXM1; mnx:PROTON), H, charge 1, SMILES [H+]
- 5-methyltetrahydrofolic acid (MNXM1363962; chebi:15641), C20H25N7O6, charge 0, SMILES CN1C2=C(N=C(N)NC2=O)NCC1CNC1=CC=C(C(=O)N[C@@H](CCC(=O)O)C(=O)O)C=C1
- NAD(+) (MNXM8; chebi:57540), C21H26N7O14P2, charge -1, SMILES NC(=O)C1=CC=C[N+]([C@@H]2O[C@H](COP(=O)([O-])OP(=O)([O-])OC[C@H]3O[C@@H](N4C=NC5=C4N=CN=C5N)[C@H](O)[C@@H]3O)[C@@H](O)[C@H]2O)=C1

The same reaction in each source database:
- VMH r0792: Nicotinamide adenine dinucleotide + 5-Methyltetrahydrofolate => 2 h + Nicotinamide adenine dinucleotide - reduced + 5,10-Methylenetetrahydrofolate
